Organism: Bacillus anthracis

Sub-pathway: L-methionine from L-homocysteine (MetE route)
Step 1 of 1: 5-methyltetrahydropteroyltriglutamate--homocysteine methyltransferase, gene metE (BA_4218), UniProt Q6KNA9, EC 2.1.1.14
  5-methyltetrahydropteroyltri-L-glutamate + L-homocysteine = tetrahydropteroyltri-L-glutamate + L-methionine [RHEA:21196]
  Cofactors: Zn(2+)
  Function: Catalyzes the transfer of a methyl group from 5-methyltetrahydrofolate to homocysteine resulting in methionine formation.
  Evidence for the pathway: by sequence model

Pathway: L-methionine biosynthesis via de novo pathway (amino-acid biosynthesis) in Bacillus anthracis.
